Hydrochlorothiazide Action Pathway
Source: PathBank, through Pathway Commons. Organism: Homo sapiens.
The pairs below are inferred automatically from reactions and complexes. Any citations are for those, not for the pair itself.

Relations between its molecules:
- Each of ATP1A1, ATP1A2, ATP1A3, ATP1A4, ATP1B1, ATP1B2, ATP1B3 catalyses a step that precedes the step catalysed by SCN5A, SCNN1A, SCNN1B, SCNN1D, SCNN1G [PMID 1309946, 1325650, 2430951, 2477373, 2559024, 2838329 and 51 more]; SLC12A1 [PMID 2430951, 2477373, 2559024, 2838329, 7629105, 8640224 and 17 more]; SLC12A3 [PMID 2430951, 2477373, 2559024, 2838329, 8528245, 8670281 and 16 more]; SLC12A6 [PMID 2430951, 2477373, 2559024, 2838329, 8663127, 8798450 and 20 more]; SLC1A1 [PMID 2430951, 2477373, 2559024, 2838329, 7521911, 7791878 and 22 more]; SLC38A4 [PMID 1348489, 1376926, 7534987, 8833915, 8954799, 9159180 and 12 more]; SLC3A2 [PMID 1348489, 1376926, 2430951, 2477373, 2559024, 2838329 and 31 more]; SLC6A20 [PMID 2430951, 2477373, 2559024, 2838329, 8798450, 8833915 and 16 more]; SLC7A6 [PMID 2430951, 2477373, 2559024, 2838329, 8798450, 8833915 and 16 more]; SLC7A7 [PMID 2430951, 2477373, 2559024, 2838329, 8798450, 8833915 and 19 more]; SNTA1, SNTB1, SNTB2.
- CLCNKA catalyses a step that precedes the step catalysed by SLC12A1 [PMID 1315307, 1321750, 1379744, 1664410, 1849271, 2155780 and 51 more]; SLC12A3 [PMID 1315307, 1321750, 1379744, 1664410, 1849271, 2155780 and 51 more]; SLC6A20.
- CLIC2 catalyses a step that precedes the step catalysed by SLC12A1, SLC12A3, SLC6A20.
- FXYD2 catalyses a step that precedes the step catalysed by SCN5A, SCNN1A, SCNN1B, SCNN1D, SCNN1G [PMID 1309946, 1325650, 2430951, 2477373, 2559024, 2838329 and 51 more]; SLC12A1 [PMID 2430951, 2477373, 2559024, 2838329, 7629105, 8640224 and 11 more]; SLC12A3 [PMID 2430951, 2477373, 2559024, 2838329, 8528245, 8798450 and 11 more]; SLC12A6 [PMID 2430951, 2477373, 2559024, 2838329, 8663127, 8798450 and 13 more]; SLC1A1 [PMID 2430951, 2477373, 2559024, 2838329, 7521911, 7791878 and 18 more]; SLC38A4, SNTA1, SNTB1, SNTB2; SLC3A2, SLC7A7 [PMID 2430951, 2477373, 2559024, 2838329, 8798450, 8918259 and 13 more]; SLC6A20 [PMID 2430951, 2477373, 2559024, 2838329, 8798450, 8918259 and 9 more]; SLC7A6 [PMID 2430951, 2477373, 2559024, 2838329, 8798450, 8918259 and 9 more].
- HCN4 catalyses a step that precedes the step catalysed by SCN5A, SCNN1A, SCNN1B, SCNN1D, SCNN1G, SLC12A3, SLC12A6, SLC1A1, SLC38A4, SLC3A2, SLC6A20, SLC7A6, SLC7A7, SNTA1, SNTB1, SNTB2; SLC12A1 [PMID 7629105, 8640224, 9023774, 9230439, 9355073, 9452476 and 55 more].
- Each of SCN5A, SCNN1A, SCNN1B, SCNN1D, SCNN1G catalyses a step that precedes the step catalysed by ATP1A1, ATP1A2, ATP1A3, ATP1A4, ATP1B1, ATP1B2, ATP1B3, FXYD2 [PMID 1309946, 1325650, 2430951, 2477373, 2559024, 2838329 and 51 more]; HCN4.
- SLC12A1 catalyses a step that precedes the step catalysed by ATP1A1, ATP1A2, ATP1A3, ATP1A4, ATP1B1, ATP1B2, ATP1B3 [PMID 2430951, 2477373, 2559024, 2838329, 7629105, 8640224 and 15 more]; CLCNKA [PMID 1315307, 1321750, 1379744, 1664410, 1849271, 2155780 and 49 more]; CLIC2; FXYD2 [PMID 2430951, 2477373, 2559024, 2838329, 7629105, 8640224 and 9 more]; HCN4 [PMID 7629105, 8640224, 9023774, 9230439, 9452476, 9831708 and 53 more]; SLC12A6 [PMID 7629105, 8640224, 8663127, 10187864, 10347194, 10600773 and 7 more].
- SLC12A3 catalyses a step that precedes the step catalysed by ATP1A1, ATP1A2, ATP1A3, ATP1A4, ATP1B1, ATP1B2, ATP1B3 [PMID 2430951, 2477373, 2559024, 2838329, 8528245, 8670281 and 14 more]; CLCNKA [PMID 1315307, 1321750, 1379744, 1664410, 1849271, 2155780 and 49 more]; CLIC2, HCN4; FXYD2 [PMID 2430951, 2477373, 2559024, 2838329, 8528245, 8798450 and 9 more]; SLC12A6 [PMID 8528245, 8663127, 8670281, 8812482, 10187864, 10347194 and 7 more].
- SLC12A6 catalyses a step that precedes the step catalysed by ATP1A1, ATP1A2, ATP1A3, ATP1A4, ATP1B1, ATP1B2, ATP1B3 [PMID 2430951, 2477373, 2559024, 2838329, 8663127, 8798450 and 19 more]; FXYD2 [PMID 2430951, 2477373, 2559024, 2838329, 8663127, 8798450 and 12 more]; HCN4; SLC12A1 [PMID 7629105, 8640224, 8663127, 9355073, 9585600, 10187864 and 8 more]; SLC12A3 [PMID 8528245, 8663127, 8670281, 8812482, 10187864, 10347194 and 8 more]; SLC6A20 [PMID 8663127, 10187864, 10347194, 10600773, 12657561, 12739168 and 6 more].
- SLC1A1 catalyses a step that precedes the step catalysed by ATP1A1, ATP1A2, ATP1A3, ATP1A4, ATP1B1, ATP1B2, ATP1B3 [PMID 2430951, 2477373, 2559024, 2838329, 7521911, 7791878 and 19 more]; FXYD2 [PMID 2430951, 2477373, 2559024, 2838329, 7521911, 7791878 and 15 more]; HCN4.
- SLC38A4 catalyses a step that precedes the step catalysed by ATP1A1, ATP1A2, ATP1A3, ATP1A4, ATP1B1, ATP1B2, ATP1B3 [PMID 1348489, 1376926, 7534987, 8833915, 8954799, 9159180 and 12 more]; FXYD2, HCN4.
- SLC3A2 catalyses a step that precedes the step catalysed by ATP1A1, ATP1A2, ATP1A3, ATP1A4, ATP1B1, ATP1B2, ATP1B3 [PMID 1348489, 1376926, 2430951, 2477373, 2559024, 2838329 and 27 more]; FXYD2 [PMID 2430951, 2477373, 2559024, 2838329, 8798450, 8918259 and 9 more]; HCN4.
- SLC6A20 catalyses a step that precedes the step catalysed by ATP1A1, ATP1A2, ATP1A3, ATP1A4, ATP1B1, ATP1B2, ATP1B3 [PMID 2430951, 2477373, 2559024, 2838329, 8798450, 8833915 and 15 more]; CLCNKA, CLIC2, HCN4; FXYD2 [PMID 2430951, 2477373, 2559024, 2838329, 8798450, 8918259 and 8 more]; SLC12A6 [PMID 8663127, 10187864, 10347194, 10600773, 12657561, 12739168 and 6 more].
- SLC7A6 catalyses a step that precedes the step catalysed by ATP1A1, ATP1A2, ATP1A3, ATP1A4, ATP1B1, ATP1B2, ATP1B3 [PMID 2430951, 2477373, 2559024, 2838329, 8798450, 8833915 and 16 more]; FXYD2 [PMID 2430951, 2477373, 2559024, 2838329, 8798450, 8918259 and 9 more]; HCN4.
- SLC7A7 catalyses a step that precedes the step catalysed by ATP1A1, ATP1A2, ATP1A3, ATP1A4, ATP1B1, ATP1B2, ATP1B3 [PMID 2430951, 2477373, 2559024, 2838329, 8798450, 8833915 and 15 more]; FXYD2 [PMID 2430951, 2477373, 2559024, 2838329, 8798450, 8918259 and 9 more]; HCN4.
- Each of SNTA1, SNTB1, SNTB2 catalyses a step that precedes the step catalysed by ATP1A1, ATP1A2, ATP1A3, ATP1A4, ATP1B1, ATP1B2, ATP1B3, FXYD2, HCN4.
- Each of ATP1A1, ATP1A2, ATP1A3, ATP1A4, ATP1B1, ATP1B2, ATP1B3 controls transport of the chemical sodium(1+) [PMID 2430951, 2477373, 2559024, 2838329, 8798450, 8918259 and 7 more]; potassium(1+) [PMID 2430951, 2477373, 2559024, 2838329, 8798450, 8833915 and 10 more].
- CLCNKA controls transport of the chemical chloride [PMID 1315307, 1321750, 1379744, 1664410, 1849271, 2155780 and 47 more].
- CLIC2 controls transport of the chemical chloride.
- FXYD2 controls transport of the chemical potassium(1+), sodium(1+) [PMID 2430951, 2477373, 2559024, 2838329, 8798450, 8918259 and 7 more].
- HCN4 controls transport of the chemical sodium(1+); potassium(1+) [PMID 9023774, 9230439, 9452476, 9831708, 10025409, 10219239 and 51 more].
- Each of SCN5A, SCNN1A, SCNN1B, SCNN1D, SCNN1G controls transport of the chemical sodium(1+) [PMID 1309946, 1325650, 7720699, 8626462, 8987816, 9037075 and 38 more].
- SLC12A1 controls transport of the chemical chloride, potassium(1+) [PMID 7629105, 8640224, 10617769, 12657561, 12739168]; sodium(1+) [PMID 7629105, 8640224].
- SLC12A3 controls transport of the chemical chloride [PMID 8528245, 8670281, 8812482, 12739168]; sodium(1+) [PMID 8528245, 8812482].
- SLC12A6 controls transport of the chemical chloride, potassium(1+) [PMID 8663127, 10187864, 10347194, 10600773, 12106695, 12368912 and 3 more].
- SLC14A2 controls transport of the chemical urea [PMID 2490366, 7989337, 8063771, 8559252, 8647271, 8806637 and 14 more].
- SLC1A1 controls transport of the chemical L-alpha-amino acid; sodium(1+) [PMID 7521911, 7791878, 7859077, 7914198, 9108121, 11242046 and 2 more].
- SLC22A2 controls transport of the chemical organic cation.
- SLC22A6 controls transport of the chemical hydrochlorothiazide, organic anion.
- SLC38A4 controls transport of the chemical L-alpha-amino acid, sodium(1+).
- Each of SLC3A1, SLC7A9 controls transport of the chemical L-cysteine.
- SLC3A2 controls transport of the chemical L-alpha-amino acid, amino acid; sodium(1+) [PMID 9878049, 10903140].
- SLC4A1 controls transport of the chemical hydrogencarbonate [PMID 2594752, 3015590, 7506871, 7530501, 7683425, 7923606 and 11 more].
- SLC6A20 controls transport of the chemical chloride [PMID 15632147, 18195088, 18400692, 19184091, 19657969]; proline; sodium(1+) [PMID 15632147].
- Each of SLC7A5, SLC7A8 controls transport of the chemical amino acid.
- Each of SLC7A6, SLC7A7 controls transport of the chemical L-alpha-amino acid; sodium(1+) [PMID 9878049, 10903140].
- Each of SNTA1, SNTB1, SNTB2 controls transport of the chemical sodium(1+).
- Found in complexes with one another: ATP1A1, ATP1A2, ATP1A3, ATP1A4, ATP1B1, ATP1B2, ATP1B3, FXYD2 [PMID 14681455, 18075585, 19542013, 21228272, 25772291, 35803952 and 1 more].
- Found in complexes with one another: SLC3A2, SLC7A5 [PMID 9751058, 14681455, 30867591, 33758168].
- Found in complexes with one another: SLC3A2, SLC7A6 [PMID 10903140, 11311135, 14681455, 23940088, 36830670].
- Found in complexes with one another: SLC3A2, SLC7A7 [PMID 9878049, 11311135, 14681455, 23940088, 36830670].
- Found in complexes with one another: SLC3A2, SLC7A8 [PMID 11507094, 14681455, 33758168, 36310334].
- Found in complexes with one another: SCNN1A, SCNN1B, SCNN1D, SCNN1G [PMID 7499195, 12136275, 14681455, 15821171, 16423824, 21775436 and 1 more].
- Found in complexes with one another: SLC3A1, SLC7A9 [PMID 14681455, 32494597, 32817565].

Genes (36): ATP1A1, ATP1A2, ATP1A3, ATP1A4, ATP1B1, ATP1B2, ATP1B3, CLCNKA, CLIC2, FXYD2, HCN4, SCN5A, SCNN1A, SCNN1B, SCNN1D, SCNN1G, SLC12A1, SLC12A3, SLC12A6, SLC14A2, SLC1A1, SLC22A2, SLC22A6, SLC38A4, SLC3A1, SLC3A2, SLC4A1, SLC6A20, SLC7A5, SLC7A6, SLC7A7, SLC7A8, SLC7A9, SNTA1, SNTB1, SNTB2
Small molecules (12): L-alpha-amino acid; L-cysteine; amino acid; chloride; hydrochlorothiazide; hydrogencarbonate; organic anion; organic cation; potassium(1+); proline; sodium(1+); urea